Model involving cxcr2 Drer
GO-CAM causal activity model. Organism: Danio rerio.

Activities in causal order:
1. activity of cxcr2 [mutant phenotype: PMID 28538177]
   is causally upstream of or within step 2 (neutrophil migration) [mutant phenotype: PMID 28538177]

2. neutrophil migration
   occurs in: regenerating fin [PMID 28538177]
   part of: inflammatory response to wounding [PMID 28538177]

3. activity of cxcl8a [mutant phenotype: PMID 28538177]
   is causally upstream of or within step 4 (neutrophil migration) [mutant phenotype: PMID 28538177]

4. neutrophil migration
   occurs in: regenerating fin [PMID 28538177]
   part of: inflammatory response to wounding [PMID 28538177]

Gene products: cxcl8a, cxcr2